Ortholog: glutamate N-acetyltransferase / amino-acid N-acetyltransferase
KEGG ortholog K00620
Symbol: argJ
EC: 2.3.1.35, 2.3.1.1

Reactions catalysed
  Acetyl-CoA + L-Glutamate <=> CoA + N-Acetyl-L-glutamate (R00259)
  N-Acetylornithine + L-Glutamate <=> L-Ornithine + N-Acetyl-L-glutamate (R02282)

Pathways
  Arginine biosynthesis (map00220)
  Metabolic pathways (map01100)
  Biosynthesis of secondary metabolites (map01110)
  2-Oxocarboxylic acid metabolism (map01210)
  Biosynthesis of amino acids (map01230)

Modules
  Ornithine biosynthesis, glutamate => ornithine (M00028)

Functional classification
  Enzymes > 2. Transferases > 2.3  Acyltransferases > 2.3.1  Transferring groups other than aminoacyl groups > 2.3.1.1  amino-acid N-acetyltransferase
  Enzymes > 2. Transferases > 2.3  Acyltransferases > 2.3.1  Transferring groups other than aminoacyl groups > 2.3.1.35  glutamate N-acetyltransferase

Genes in model organisms
  Saccharomyces cerevisiae (budding yeast): ARG7
  Arabidopsis thaliana (thale cress): AT2G37500
  Bacillus subtilis subsp. subtilis 168: argJ
  Schizosaccharomyces pombe (fission yeast): aga1
  Oryza sativa japonica (Japanese rice): 4332434
  Mycobacterium tuberculosis H37Rv: argJ
  Pseudomonas aeruginosa PAO1: argJ
  Synechocystis sp. PCC 6803: argJ

Cross-references
  COG: COG1364
  GO: 0004358 0004042
